A biosynthetic gene cluster
Organism: Chaetothyriaceae sp. (NCBI taxon 1963369)
Biosynthetic class: NRPS, Type I; PKS
Locus: KY365740.1
Annotation: completeness unknown, quality questionable.

Genes, in cluster order
- swnA (AQV04223.1; 506 aa, - strand): putative aminotransferase. predicted role: biosynthetic, additional; domain order Aminotran_1_2
- swnH1 (AQV04219.1; 306 aa, - strand): SwnH1. predicted role: biosynthetic, additional; domains PhyH
- swnT (377 aa, + strand). predicted role: biosynthetic, additional
- swnH2 (AQV04220.1; 319 aa, - strand): SwnH2. predicted role: biosynthetic, additional; domains PhyH
- swnK (AQV04224.1; 2500 aa, + strand): SwnK. predicted role: biosynthetic; domain order AMP-binding - PCP - PKS_KS(Modular-KS) - PKS_AT - PKS_KR - ACP - TD
- swnR (AQV04222.1; 308 aa, - strand): SwnR
- swnN (AQV04221.1; 322 aa, + strand): SwnN. predicted role: other

Assembly line
Module Unk01 on swnK (NRPS type1): adenylation selecting pipecolic acid [Structure-based inference; Homology]

References: PMID 28381497, doi:10.7150/ijbs.3882

This cluster makes swainsonine (MIBiG BGC0001793).

Compounds
- swainsonine: C8H15NO3, 173.1052 Da; SMILES C1C[C@H]([C@@H]2[C@@H]([C@@H](CN2C1)O)O)O; bioactivity: cytotoxic at 3.0 micromolar